Regulog: T-box(Ile) - Staphylococcaceae
Species: Staphylococcaceae
Database: RegPrecise 3
Biological process: Amino acid metabolism
Effector: Ile-tRNA
Regulator family: RF00230
Regulator type: RNA regulatory element
Genomes: Staphylococcus aureus subsp. aureus N315 (1 genes); Staphylococcus epidermidis ATCC 12228 (1 genes); Staphylococcus haemolyticus JCSC1435 (1 genes); Staphylococcus saprophyticus subsp. saprophyticus ATCC 15305 (1 genes); Staphylococcus carnosus subsp. carnosus TM300 (1 genes); Macrococcus caseolyticus JCSC5402 (1 genes); Staphylococcus capitis SK14 (1 genes)

Regulated gene orthologs, most conserved first:
- ileS (Isoleucyl-tRNA synthetase (EC 6.1.1.5)): 7 of 7 genomes (SA1036, SE0868, SH1722, SSP1578, Sca_0806, MCCL_0764, STACA0001_2189)
